Pathway figure: Molecular Pathways: Co-Expression of Immune Checkpoint Molecules: Signaling Pathways and Implications for Cancer Immunotherapy
Paper: Molecular Pathways: Co-Expression of Immune Checkpoint Molecules: Signaling Pathways and Implications for Cancer Immunotherapy. Christopher J. Nirschl, et al. Clin Cancer Res. ;19(18):4917-4924. PMC4005613, Figure 1
Candidate Homo sapiens genes, from OCR of the figure and alias matching: CD48, APC, LAG3, CD4, CD160, BTLA, CTLA4, LCK, ZAP70, MTOR

Caption: Upon binding B7-1 or B7-2, CTLA-4 recruits the phosphatases SHP2 and PP2A via the YVKM motif in its cytoplasmic domain. SHP2 recruitment results in attenuation of TCR signaling by dephosphorylating the CD3ζ chain. PP2A recruitment results in downstream dephosphorylation of AKT, further dampening the T cell activation pathway. PD-1 ligation by PD-L1 or PD-L2 also recruits SHP2 to the ITIM domain, resulting in membrane proximal decreases in TCR signaling. LAG-3 signaling is dependent on interaction with its ligand, MHC II, as well as its intracellular KIEELE domain. TIM-3 binds to Galectin-9, as well as other ligands. In the absence of ligand binding, TIM-3 is associated with Bat3, protecting the cell from TIM-3 mediated inhibition and allowing for greater activation. However, once TIM-3 binds to Galectin-9, Y265 is phosphorylated and the interaction with Bat3 is disrupted, allowing TIM-3 to deliver inhibitory signals to the T cell. BTLA and CD160 bind to Herpes Virus Entry Mediator (HVEM). BTLA contains an intracellular ITIM domain that may be important in signaling. 2B4 binds to CD48, but further signaling mechanisms are poorly understood. Ig domains are depicted in orange, mucin domains in green, cysteine rich domains in brown, and GPI anchors are depicted as bolded black lines.Current therapeutics to block checkpoint signaling molecules include both monoclonal antibodies and Ig fusion proteins. 1) Anti-CTLA-4: Ipilimumab (BMS-734016), Tremelimumab (CP-675,206) 2) Anti-PD-1: Nivolumab (BMS-936558, MDX1106), Lambrolizumab (MK-3475), CT-011 3) Anti PD-L1: BMS-936559 (MDX1105), MEDI4736 4) PD-L2 Ig: AMP224 5) LAG-3 Ig: IMP321
